Organism: Severe acute respiratory syndrome-related coronavirus
Assembly: Homodimer

Components:
- rep processed chain (Replicase polyprotein 1ab, UniProt P0C6X7-PRO_0000037316), 2 copies

Disease: Severe acute respiratory syndrome (SARS) [EFO:0000694]: A viral respiratory infection caused by the SARS coronavirus. It is transmitted through close person-to-person contact. It is manifested with high fever, headache, dry cough and myalgias. It may progress to pneumonia and cause death.
Reactome: R-COV-9684862
PDB structures: 1uw7
Evidence: physical interaction evidence used in manual assertion (ECO:0000353); intact:EBI-25595275
References: PMID 14962394, PMID 18255185

Complex: SARS-CoV NSP9 complex
Complex Portal accession: CPX-5719

RNA binding complex of the SARS-CoV coronavirus. It has been speculated that nsp9 dimers bind to single-stranded nascent and template strands as they emerge from the channel of the nsp7-nsp8 primase complex (CPX-5710) at a time when stable secondary structures have not yet formed, protecting ssRNAs from ribonucleolytic cleavage.

Gene Ontology: single-stranded RNA binding (GO:0003727); viral RNA genome replication (GO:0039694)